Pathway: gluconeogenesis
Organism: Streptococcus pyogenes serotype M4 (strain MGAS10750)

Class: Carbohydrate biosynthesis

Member: Glucose-6-phosphate isomerase, gene pgi (MGAS10750_Spy0179), UniProt Q1J8N2, EC 5.3.1.9
  alpha-D-glucose 6-phosphate = beta-D-fructose 6-phosphate [RHEA:11816]
  Location: Cytoplasm
  Function: Catalyzes the reversible isomerization of glucose-6-phosphate to fructose-6-phosphate.
  Evidence for the pathway: by sequence model
Member: Triosephosphate isomerase, gene tpiA (MGAS10750_Spy0528), UniProt Q1J7N3, EC 5.3.1.1
  D-glyceraldehyde 3-phosphate = dihydroxyacetone phosphate [RHEA:18585]
  Location: Cytoplasm
  Evidence for the pathway: by sequence model
